MNXR173602: R08881

Reaction: 3-phosphonopyruvate = 2-Oxo-4-phosphonobutanoate
Not balanced or not checked.
Compounds:
- 3-phosphonopyruvate (MNXM1215; chebi:71402), C3H3O6P, charge -2, SMILES O=C([O-])C(=O)CP(=O)([O-])O
- 2-Oxo-4-phosphonobutanoate (MNXM9882; chebi:81397), C4H7O6P, charge 0, SMILES O=C(O)C(=O)CCP(=O)(O)O

The same reaction in each source database:
- ModelSEED rxn15836 (R08881): 3-Phosphonopyruvate = 2-Oxo-4-phosphonobutanoate
